MNXR151266: reaction in the MetaNetX namespace

Reaction: arsenate (MNXM1137656) [side 1] + 2 e(-) (MNXM861) [side 2] = arsenous acid (MNXM739275) [side 1] + H2O (WATER) [side 1]
Not balanced or not checked. Transport between compartments.
Compounds:
- arsenate (MNXM1137656; chebi:48597), HAsO4, charge -2, SMILES [H]O[As](=O)([O-])[O-]
- e(-) (MNXM861; chebi:10545)
- arsenous acid (MNXM739275; chebi:49900), H3AsO3, charge 0, SMILES [H]O[As](O[H])O[H]
- H2O (WATER; mnx:WATER), H2O, charge 0, SMILES [H]O[H]

The same reaction in each source database:
- MetaCyc RXN-15837: arsenate [outside] + 4 H+ [outside] + 2 E- [inside] => arsenous acid [outside] + H2O [outside]
